Poly(ribitol phosphate) teichoic acid biosynthesis in Lactiplantibacillus plantarum (strain ATCC BAA-793 / NCIMB 8826 / WCFS1) (Lactobacillus plantarum)

Class: Cell wall biogenesis

Member: Ribitol-5-phosphate cytidylyltransferase, gene tarI (lp_1816), UniProt Q88W46, EC 2.7.7.40
  D-ribitol 5-phosphate + CTP + H(+) = CDP-L-ribitol + diphosphate [RHEA:12456]
  Evidence for the pathway: by sequence model
